Automatic matches of the figure's words to Homo sapiens gene names (unchecked): ARNT, CREBBP, LDHA, HK2, ACADS, ENO3, PYGM, GIP, FABP3, SDHA, NDUFS8, COX6C, COX10

Caption: Various genomic and cellular changes in hypoxia adaptations (by Figdraw). a Summary diagram of HIF-1 signaling pathway. HIF, a transcription factor coordinating the cellular response to hypoxia, can be activated by the MAPK and PI3K-Akt signaling pathways. HIF regulates target genes expression to increase oxygen delivery and reduce oxygen consumption. b Diagram categorizing rapidly evolving, accelerated conserved noncoding element related, and highly expressed genes in the deep-diving group according to their functions, with rapidly evolving genes highlighted in green background, accelerated conserved noncoding element-related genes in orange background, and upregulated genes in red background. G1P, glucose 1-phosphate; G6P, glucose 6-phosphate; LDL, low-density lipoprotein. c Different tissue responses to hypoxia. Refer to the enrichment results (Additional file 1: Table S19)
Paper: Pygmy sperm whale multi-omics data reveal hypoxia adaptations in deep-diving cetaceans. Weijian Guo, et al. BMC Biol. 2026;24(NA). PMC12829268, F5
Pathway figure: Various genomic and cellular changes in hypoxia adaptations (by Figdraw)
